Pathway: protein lipoylation via endogenous pathway
Organism: Rickettsia bellii (strain OSU 85-389)

Class: Protein modification

Sub-pathway: protein N(6)-(lipoyl)lysine from octanoyl-[acyl-carrier-protein]
Step 1 of 2: Octanoyltransferase, gene lipB (A1I_00640), UniProt A8GUN4, EC 2.3.1.181
  octanoyl-[ACP] + L-lysyl-[protein] = N(6)-octanoyl-L-lysyl-[protein] + holo-[ACP] + H(+) [RHEA:17665]
  Location: Cytoplasm
  Function: Catalyzes the transfer of endogenously produced octanoic acid from octanoyl-acyl-carrier-protein onto the lipoyl domains of lipoate-dependent enzymes. Lipoyl-ACP can also act as a substrate although octanoyl-ACP is likely to be the physiological substrate.
  Evidence for the pathway: by sequence model
Step 2 of 2: Lipoyl synthase, gene lipA (A1I_00315), UniProt A8GUH3, EC 2.8.1.8
  [[Fe-S] cluster scaffold protein carrying a second [4Fe-4S](2+) cluster] + N(6)-octanoyl-L-lysyl-[protein] + 2 oxidized [2Fe-2S]-[ferredoxin] + 2 S-adenosyl-L-methionine + 4 H(+) = [[Fe-S] cluster scaffold protein] + N(6)-[(R)-dihydrolipoyl]-L-lysyl-[protein] + 4 Fe(3+) + 2 hydrogen sulfide + 2 5'-deoxyadenosine + 2 L-methionine + 2 reduced [2Fe-2S]-[ferredoxin] [RHEA:16585]
  Cofactors: [4Fe-4S] cluster
  Location: Cytoplasm
  Function: Catalyzes the radical-mediated insertion of two sulfur atoms into the C-6 and C-8 positions of the octanoyl moiety bound to the lipoyl domains of lipoate-dependent enzymes, thereby converting the octanoylated domains into lipoylated derivatives.
  Evidence for the pathway: by sequence model
